One subsystem of OptFlux repository model iRsp1095, a genome-scale metabolic model of an organism that the file does not name: 1 reaction.

- H + Reducedferredoxin + Selenocysteine <-> Oxidizedferredoxin + Selenide + L-Alanine in the cytosol. putative selenocysteine lyase, no gene assigned.

Subsystem: Selenoamino acid metabolism